MIR125A: innate immunity interactions
Curated in InnateDB. Organism: Homo sapiens.

- EGR1 interacts with MIR125A (physical association; MIR125A dna). chromatin immunoprecipitation assay, lymphocyte, chronic myeloid leukemia cell line, PMID 20811575